Compound: (4E,8E,10E)-Sphinga-4,8,10-trienine ceramide
KEGG compound C21023

Properties
Formula: C19H32NO3R

Reactions
(4E,8E)-Sphinga-4,8-dienine ceramide + 2 Ferrocytochrome b5 + Oxygen + 2 H+ <=> (4E,8E,10E)-Sphinga-4,8,10-trienine ceramide + 2 Ferricytochrome b5 + 2 H2O (R11006, EC 1.14.19.19)

Comment
Generic compound in reaction hierarchy

Cross-references
PubChem: 254741477
